Relations of Homo sapiens FAM53C in Comparative Toxicogenomics Database, through Pathway Commons

FAM53C is affected by 17beta-estradiol [PMID 22217510]; Arsenic [PMID 18414638, 25304211]; Delta(9)-tetrahydrocannabinol [PMID 29691375]; FR900359 [PMID 37730182]; N(alpha)-methyl-L-tryptophan [PMID 31054353]; Zinc deficiency [PMID 18593933]; acrylamide [PMID 32763439]; aflatoxin B1 [PMID 22100608, 27153756]; aristolochic acid A [PMID 33212167]; atrazine [PMID 22378314]; benzo[a]pyrene [PMID 20106945, 21632981]; benzo[a]pyrene diol epoxide I [PMID 19150397]; caffeine [PMID 35688186]; cisplatin [PMID 19561079, 27594783]; cobalt dichloride [PMID 19320972, 19376846]; copper(II) sulfate [PMID 19549813]; coumarin [PMID 35688186]; ethyl methanesulfonate [PMID 23649840]; methyl methanesulfonate [PMID 23649840]; norethisterone acetate [PMID 22217510]; ozone [PMID 35430440]; paracetamol [PMID 21420995, 22230336, 33387578]; quercetin [PMID 21632981, 35688186]; temozolomide [PMID 31758290]; trichostatin A [PMID 28542535].
FAM53C is affected by tris(2-butoxyethyl) phosphate [PMID 29024780]; urethane [PMID 28818685]; valproic acid [PMID 23179753, 25979313, 29154799].